A biosynthetic gene cluster
Organism: Lactobacillus   delbrueckii subsp. bulgaricus PB2003 (NCBI taxon 784613)
Biosynthetic class: ribosomal, RiPP (RiPP type Lanthipeptide)
Locus: AEAT01000001.1, positions 726-18223. Evidence linking the locus to the compound: Heterologous expression [doi:10.1002/bip.22326]; Correlation of genomic and metabolomic data [doi:10.1002/bip.22326]
Annotation: completeness complete, quality low, entry retired (Missing compound name).

References: doi:10.1002/bip.22326

This cluster makes  (MIBiG BGC0003105).

